1-deoxy-D-xylulose 5-phosphate biosynthesis in Desulforudis audaxviator (strain MP104C)

Class: Metabolic intermediate biosynthesis

Sub-pathway: 1-deoxy-D-xylulose 5-phosphate from D-glyceraldehyde 3-phosphate and pyruvate
Step 1 of 1: 1-deoxy-D-xylulose-5-phosphate synthase, gene dxs (Daud_1027), UniProt B1I3J6, EC 2.2.1.7
  D-glyceraldehyde 3-phosphate + pyruvate + H(+) = 1-deoxy-D-xylulose 5-phosphate + CO2 [RHEA:12605]
  Cofactors: Mg(2+), thiamine diphosphate
  Function: Catalyzes the acyloin condensation reaction between C atoms 2 and 3 of pyruvate and glyceraldehyde 3-phosphate to yield 1-deoxy-D-xylulose-5-phosphate (DXP).
  Evidence for the pathway: by sequence model
